Pathway figure: Innate antiviral immunity in Drosophila
Paper: Innate antiviral immunity in Drosophila. Leah R. Sabin, et al. Curr Opin Immunol. ;22(1):4-9. PMC2831143, F2
Automatic matches of the figure's words to Drosophila melanogaster gene names (unchecked): imd, InR, PGRP-LC, Stat92E, Dredd, Akt, tor, mTor, Dif, Drs, Mtk, vir-1, TotM, LysC

Caption: Four pathways including three classical immune signaling pathways (Toll, Imd, Jak-STAT) are responsive to infection by different viruses (blue text) based on studies in both Drosophila and mosquitoes (italics). The Toll pathway, responsive to fungi and gram-positive bacteria, has been found to be antiviral in response to infection by Drosophila X and Dengue viruses. The Imd pathway, responsive to gram-negative bacteria, is antiviral in response to infection with Sindbis and Cricket Paralysis viruses. The Jak-STAT pathway restricts infection by Drosophila C and Dengue viruses. Some downstream effectors were induced by infection (red text, italicized for studies in mosquitoes). In addition, Drosophila recognize VSV via the glycoprotein VSV-G (the PAMP), through an unidentified PRR which leads to attenuation of nutrient signaling, likely at the level of PI3K. Repression of this pathway results in the induction of antiviral autophagy which attenuates VSV replication.
